Organism: Vibrio salmonicida LFI1238
Source: RegPrecise 3
Regulator type: Transcription factor
Regulation mode: repressor
Size: 2 genes in 1 operons
Method: comparative genomics reconstruction; positions are relative to the first gene's start codon

Regulated operons:
- nhaX-malY. Site: CCCATGTAAGCGCTTACATGAG at -116 (score 7.7). Genes: nhaX (VSAL_I1609): Predicted sugar transporter, Na+/H+ antiporter family; malY (VSAL_I1610): beta-cystathionase; Maltose regulon modulator.

Regulon: VF_1255 regulon
Biological process: Sugar utilization
Regulator family: LacI
Regulator locus tag: VSAL_I1608
Regulog: VF_1255 - Vibrionales
